TUBE1 (Homo sapiens): relations recorded in Comparative Toxicogenomics Database
Gene-to-gene relations here were derived automatically, often by joining two papers through a shared chemical. They need not mean that one gene acts on the other.

TUBE1 has its expression controlled by PPARA [PMID 19710929].
TUBE1 is affected by 17beta-estradiol [PMID 31614463]; 2,2',4,4'-Tetrabromodiphenyl ether [PMID 19095052]; 2,3,7,8-tetrachlorodibenzodioxine [PMID 20106945, 21632981]; CGP 52608 [PMID 28238834]; S-(1,2-dichlorovinyl)-L-cysteine [PMID 33725128]; T-2 toxin [PMID 34581912]; aflatoxin B1 [PMID 20106945, 21632981, 27153756]; all-trans-retinoic acid [PMID 33167477]; ampicillin [PMID 21632981]; aristolochic acid A [PMID 33212167]; benzo[a]pyrene [PMID 20106945, 21632981]; bisphenol A [PMID 21786754, 23557687, 30903817]; cyclosporin A [PMID 20106945, 21632981, 25562108, 27989131]; dicrotophos [PMID 28302478]; disodium selenite [PMID 24383545]; doxorubicin [PMID 29803840]; gemcitabine [PMID 17039268]; hydrogen peroxide [PMID 20044591, 34581912]; indometacin [PMID 17401462]; methylparaben [PMID 31745603]; naphthoquinone [PMID 23811387]; paracetamol [PMID 29067470, 33387578]; perfluorononanoic acid [PMID 32588087]; phenobarbital [PMID 19159669]; pirinixic acid [PMID 19710929].
TUBE1 is affected by prothioconazole [PMID 35048155]; quinolin-8-ol [PMID 21632981]; sodium arsenite [PMID 34032870]; sunitinib [PMID 31533062]; valproic acid [PMID 29154799].
TUBE1 is in a complex with RORA.